Pathway: Pathogenic Escherichia coli infection - Homo sapiens (human)
KEGG pathway hsa05130
Organism: Homo sapiens (human) (Eukaryotes > Animals > Mammals > Primates)
Class: Human Diseases > Infectious disease: bacterial

Enteropathogenic E. coli (EPEC) and enterohemorrhagic E. coli (EHEC) are closely related pathogenic strains of Escherichia coli. The hallmark of EPEC/EHEC infections is induction of attaching and effacing (A/E) lesions that damage intestinal epithelial cells. The capacity to form A/E lesions is encoded mainly by the locus of enterocyte effacement (LEE) pathogenicity island. Tir, Map, EspF, EspG are known LEE-encoded effector proteins secreted via the type III secretion system, which is also LEE-encoded, into the host cell. EPEC and EHEC Tir's link the extracellular bacterium to the cell cytoskeleton. Map and EspF are involved in mitochondrion membrane permeabilization. EspG interacts with tubulins and stimulates microtubule destabilization. LEE-encoded adhesin or intimin (Eae) is exported via the general secretory pathway to the periplasm, where it is inserted into the outer membrane. In addition to Tir, two potential host cell-carried intimin receptors, beta1 integrin (ITGB1) and nucleolin (NCL), have so far been identified. The distinguishing feature of EHEC is the elaboration of Shiga-like toxin (Stx). Stx cleaves ribosomal RNA, thereby disrupting protein synthesis and killing the intoxicated epithelial or endothelial cells.

[Interactions and regulation]
* IGH activates FCGR2A.
* FCGR2A indirectly activates RAC1.
* RAC1 activates the complex of WASF2/WASF3/WASF1 + ABI1 + NCKAP1/NCKAP1L + CYFIP1/CYFIP2 + BRK1.
* SRC activates FCGR2A by phosphorylation.
* CYTH4 group (CYTH4, CYTH3, CYTH2, CYTH1) activates ARF6.
* ARF6 activates ARF1.
* ARF1 activates the complex of WASF2/WASF3/WASF1 + ABI1 + NCKAP1/NCKAP1L + CYFIP1/CYFIP2 + BRK1.
* ARHGEF1 activates RHOA and CDC42.
* CDC42 indirectly activates ACTB/ACTG1.
* RHOA indirectly activates ACTB/ACTG1.
* WASF2/WASF3/WASF1 activates ARPC5 group (ARPC5, ARPC4, ARPC3, ARPC1B, ACTR3, ACTR2, ARPC2, ARPC1A, ACTR3B, ACTR3C, ARPC5L).
* ARPC5 group activates ACTB/ACTG1.
* MYO1H group (MYO1H, MYO1B, MYO1F, MYH9, MYH10, MYH11, MYO1A, MYO1C, MYO1D, MYO1E, MYO5A, MYO5B, MYO6, MYO10, MYO5C, MYO1G, MYH14) binds ACTB/ACTG1.
* RAC1 activates WASF2.
* WASF2 activates ARPC5 group.
* F2 activates LPAR1 group (LPAR1, F2R, LPAR4, LPAR5, LPAR2).
* LPAR1 group activates GNA13/GNA12.
* GNA13/GNA12 activates ARHGEF12/ARHGEF1/ARHGEF11.
* ARHGEF12/ARHGEF1/ARHGEF11 activates RHOA.
* RHOA activates ROCK1/ROCK2.
* 1-Acyl-sn-glycerol 3-phosphate activates LPAR1 group.
* NHERF1 activates EZR.
* EZR indirectly activates RHOA.
* TUBA1B group (TUBA1B, TUBA3E, TUBA3D, TUBA8, TUBA4A, TUBA3C, TUBA1A, TUBAL3, TUBA4B, TUBA1C) inhibits ARHGEF2.
* ARHGEF2 activates RHOA.
* CDC42 activates WASL.
* WASL activates ARPC5 group.
* TUBB3 group (TUBB3, TUBB4A, TUBB4B, TUBB, TUBB8B, TUBB8, TUBB2B, TUBB2A, TUBB1, TUBB6) inhibits ARHGEF2.
* IL1B activates IL1R1.
* IL1R1 activates the complex of MYD88 + TIRAP.
* PTPN6/PTPN11 inhibits TRAF6.
* TRAF6 activates the complex of TAB1/TAB2/TAB3 + MAP3K7.
* The complex of TAB1/TAB2/TAB3 + MAP3K7 activates the complex of IKBKB + CHUK + IKBKG by phosphorylation.
* The complex of TAB1/TAB2/TAB3 + MAP3K7 indirectly activates MAPK1/MAPK3, MAPK8/MAPK9/MAPK10 and MAPK14 group (MAPK14, MAPK11, MAPK13, MAPK12).
* The complex of IKBKB + CHUK + IKBKG phosphorylates NFKBIA/NFKBIB.
* NFKBIA/NFKBIB dissociates from the complex of RELA + NFKB1.
* The complex of RELA + NFKB1 induces expression of TNF, IL1B, IL6 and CXCL8.
* MAPK8/MAPK9/MAPK10 activates FOS/JUN by phosphorylation.
* FOS/JUN induces expression of TNF, IL1B, IL6 and CXCL8.
* MAPK1/MAPK3 activates FOS/JUN by phosphorylation.
* MAPK14 group activates FOS/JUN by phosphorylation.
* NCK1/NCK2 activates WIPF2/WIPF3/WIPF1.
* WIPF2/WIPF3/WIPF1 activates WASL.
* Lipopolysaccharide activates TLR4.
* TLR4 activates the complex of MYD88 + TIRAP.
* TLR5 activates MYD88.
* MYD88 activates IRAK1/IRAK4.
* IRAK1/IRAK4 activates TRAF6.
* RPS3 activates RELA.
* TNF activates TNFRSF1A.
* TNFRSF1A activates TRADD and the complex of FADD + TRADD.
* TRADD activates TRAF2.
* TRAF2 activates RIPK1.
* RIPK1 activates the complex of TAB1/TAB2/TAB3 + MAP3K7.
* The complex of FADD + TRADD activates CASP8.
* CASP8 activates CASP3 and CASP7.
* GAPDH activates TRAF2.
* TNFSF10 activates TNFRSF10B/TNFRSF10A.
* TNFRSF10B/TNFRSF10A activates FADD.
* FADD activates CASP8.
* FASLG activates FAS.
* FAS activates FADD.
* TMBIM6 inhibits BAK1 and BAX.
* BAX indirectly activates CYCS.
* CYCS activates CASP9.
* CASP9 activates CASP3 and CASP7.
* BAK1 indirectly activates CYCS.
* ABCF2/ABCF2-H2BK1 indirectly inhibits CASP9.
* NAIP activates NLRP4.
* NLRP4 activates the complex of PYCARD + CASP1.
* NLRP3 activates the complex of PYCARD + CASP1.
* Lipopolysaccharide activates CASP4.
* CASP4 activates CASP1.
* CASP1 activates IL18 and IL1B.

[Genes]
* ABI1 (10006): abl interactor 1 [K23649]
* CLDN24 (100132463): claudin 24 [K06087]
* CLDN34 (100288814): claudin 34 [K06087]
* OCLN (100506658): occludin [K06088]
* ABCF2 (10061): ATP binding cassette subfamily F member 2 [K06185]
* ARPC5 (10092): actin related protein 2/3 complex subunit 5 [K05754]
* ARPC4 (10093): actin related protein 2/3 complex subunit 4 [K05755]
* ARPC3 (10094): actin related protein 2/3 complex subunit 3 [K05756]
* ARPC1B (10095): actin related protein 2/3 complex subunit 1B [K05757]
* ACTR3 (10096): actin related protein 3 [K18584]
* ACTR2 (10097): actin related protein 2 [K17260]
* ARPC2 (10109): actin related protein 2/3 complex subunit 2 [K05758]
* WASF2 (10163): WASP family member 2 [K05748]
* IGH (102723407): immunoglobulin heavy variable 4-38-2-like [K06856]
* TUBA1B (10376): tubulin alpha 1b [K07374]
* TUBB3 (10381): tubulin beta 3 class III [K07375]
* TUBB4A (10382): tubulin beta 4A class IVa [K07375]
* TUBB4B (10383): tubulin beta 4B class IVb [K07375]
* SEC24B (10427): SEC24 homolog B, COPII component [K14007]
* TAB1 (10454): TGF-beta activated kinase 1 (MAP3K7) binding protein 1 [K04403]
* BAIAP2 (10458): BAR/IMD domain containing adaptor protein 2 [K05627]
* ARPC1A (10552): actin related protein 2/3 complex subunit 1A [K05757]
* GNA13 (10672): G protein subunit alpha 13 [K04639]
* CLDN16 (10686): claudin 16 [K06087]
* NCKAP1 (10787): NCK associated protein 1 [K05750]
* SEC24A (10802): SEC24 homolog A, COPII component [K14007]
* WASF3 (10810): WASP family member 3 [K06083]
* TMED10 (10972): transmembrane p24 trafficking protein 10 [K20352]
* TUBA3E (112714): tubulin alpha 3e [K07374]
* TUBA3D (113457): tubulin alpha 3d [K07374]
* ABCF2-H2BK1 (114483834): ABCF2-H2BK1 readthrough [K06185]
* NLRP3 (114548): NLR family pyrin domain containing 3 [K12800]
* TIRAP (114609): TIR domain containing adaptor protein [K05403]
* CHUK (1147): component of inhibitor of nuclear factor kappa B kinase complex [K04467; EC 2.7.11.10]
* CLDN4 (1364): claudin 4 [K06087]
* CLDN3 (1365): claudin 3 [K06087]
* CLDN7 (1366): claudin 7 [K06087]
* CLDN23 (137075): claudin 23 [K06087]
* MAPK14 (1432): mitogen-activated protein kinase 14 [K04441; EC 2.7.11.24]
* WIPF2 (147179): WAS/WASL interacting protein family member 2 [K19475]
* NLRP4 (147945): NLR family pyrin domain containing 4 [K22265]
* CLDN19 (149461): claudin 19 [K06087]
* LPAR1 (1902): lysophosphatidic acid receptor 1 [K04289]
* CTTN (2017): cortactin [K06106]
* TUBB (203068): tubulin beta class I [K07375]
* F2 (2147): coagulation factor II, thrombin [K01313; EC 3.4.21.5]
* F2R (2149): coagulation factor II thrombin receptor [K03914]
* FCGR2A (2212): Fc gamma receptor IIa [K06472]
* TAB2 (23118): TGF-beta activated kinase 1 (MAP3K7) binding protein 2 [K04404]
* CYFIP1 (23191): cytoplasmic FMR1 interacting protein 1 [K05749]
* ARHGEF12 (23365): Rho guanine nucleotide exchange factor 12 [K07532]
* FOS (2353): Fos proto-oncogene, AP-1 transcription factor subunit [K04379]
* CLDN14 (23562): claudin 14 [K06087]
* CLDN15 (24146): claudin 15 [K06087]
* ABL1 (25): ABL proto-oncogene 1, non-receptor tyrosine kinase [K06619; EC 2.7.10.2]
* FYN (2534): FYN proto-oncogene, Src family tyrosine kinase [K05703; EC 2.7.10.2]
* TAB3 (257397): TGF-beta activated kinase 1 (MAP3K7) binding protein 3 [K12793]
* GAPDH (2597): glyceraldehyde-3-phosphate dehydrogenase [K00134; EC 1.2.1.12]
* TUBB8B (260334): tubulin beta 8B [K07375]
* CLDN17 (26285): claudin 17 [K06087]
* CYFIP2 (26999): cytoplasmic FMR1 interacting protein 2 [K05749]
* CYTH4 (27128): cytohesin 4 [K18441]
* GNA12 (2768): G protein subunit alpha 12 [K04346]
* MYO1H (283446): myosin IH [K10356]
* LPAR4 (2846): lysophosphatidic acid receptor 4 [K04275]
* PYCARD (29108): PYD and CARD domain containing [K12799]
* HCLS1 (3059): hematopoietic cell-specific Lyn substrate 1 [K06106]
* NCKAP1L (3071): NCK associated protein 1 like [K05750]
* TUBB8 (347688): tubulin beta 8 class VIII [K07375]
* TUBB2B (347733): tubulin beta 2B class IIb [K07375]
* FAS (355): Fas cell surface death receptor [K04390]
* IKBKB (3551): inhibitor of nuclear factor kappa B kinase subunit beta [K07209; EC 2.7.11.10]
* IL1B (3553): interleukin 1 beta [K04519]
* IL1R1 (3554): interleukin 1 receptor type 1 [K04386]
* FASLG (356): Fas ligand [K04389]
* IL6 (3569): interleukin 6 [K05405]
* CXCL8 (3576): C-X-C motif chemokine ligand 8 [K10030]
* IL18 (3606): interleukin 18 [K05482]
* IRAK1 (3654): interleukin 1 receptor associated kinase 1 [K04730; EC 2.7.11.1]
* ITGB1 (3688): integrin subunit beta 1 [K05719]
* JUN (3725): Jun proto-oncogene, AP-1 transcription factor subunit [K04448]
* ARF1 (375): ARF GTPase 1 [K07937]
* ARF6 (382): ARF GTPase 6 [K07941]
* RHOA (387): ras homolog family member A [K04513]
* MYO1B (4430): myosin IB [K10356]
* MYO1F (4542): myosin IF [K10356]
* MYD88 (4615): MYD88 innate immune signal transduction adaptor [K04729]
* MYH9 (4627): myosin heavy chain 9 [K10352]
* MYH10 (4628): myosin heavy chain 10 [K10352]
* MYH11 (4629): myosin heavy chain 11 [K10352]
* MYO1A (4640): myosin IA [K10356]
* MYO1C (4641): myosin IC [K10356]
* MYO1D (4642): myosin ID [K10356]
* MYO1E (4643): myosin IE [K10356]
* MYO5A (4644): myosin VA [K10357]
* MYO5B (4645): myosin VB [K10357]
* MYO6 (4646): myosin VI [K10358]
* MYO10 (4651): myosin X [K12559]
* NAIP (4671): NLR family apoptosis inhibitory protein [K12807]
* NCK1 (4690): NCK adaptor protein 1 [K07365]
* NUCLEOLIN (4691): nucleolin [K11294]
* NFKB1 (4790): nuclear factor kappa B subunit 1 [K02580]
* NFKBIA (4792): NFKB inhibitor alpha [K04734]
* NFKBIB (4793): NFKB inhibitor beta [K02581]
* CLDN20 (49861): claudin 20 [K06087]
* CLDN11 (5010): claudin 11 [K06087]
* PAK1 (5058): p21 (RAC1) activated kinase 1 [K04409; EC 2.7.11.1]
* PAK2 (5062): p21 (RAC1) activated kinase 2 [K04410; EC 2.7.11.1]
* PAK3 (5063): p21 (RAC1) activated kinase 3 [K05733; EC 2.7.11.1]
* IRAK4 (51135): interleukin 1 receptor associated kinase 4 [K04733; EC 2.7.11.1]
* CLDN18 (51208): claudin 18 [K06087]
* TUBA8 (51807): tubulin alpha 8 [K07374]
* CLDN22 (53842): claudin 22 [K06087]
* CYCS (54205): cytochrome c, somatic [K08738]
* BRK1 (55845): BRICK1 subunit of SCAR/WAVE actin nucleating complex [K05752]
* MYO5C (55930): myosin VC [K10357]
* MAPK1 (5594): mitogen-activated protein kinase 1 [K04371; EC 2.7.11.24]
* MAPK3 (5595): mitogen-activated protein kinase 3 [K04371; EC 2.7.11.24]
* BAIAP2L1 (55971): BAR/IMD domain containing adaptor protein 2 like 1 [K20127]
* MAPK8 (5599): mitogen-activated protein kinase 8 [K04440; EC 2.7.11.24]
* MAPK11 (5600): mitogen-activated protein kinase 11 [K04441; EC 2.7.11.24]
* MAPK9 (5601): mitogen-activated protein kinase 9 [K04440; EC 2.7.11.24]
* MAPK10 (5602): mitogen-activated protein kinase 10 [K04440; EC 2.7.11.24]
* MAPK13 (5603): mitogen-activated protein kinase 13 [K04441; EC 2.7.11.24]
* LPAR5 (57121): lysophosphatidic acid receptor 5 [K08390]
* ACTR3B (57180): actin related protein 3B [K18584]
* PTPN6 (5777): protein tyrosine phosphatase non-receptor type 6 [K05697; EC 3.1.3.48]
* BAK1 (578): BCL2 antagonist/killer 1 [K14021]
* PTPN11 (5781): protein tyrosine phosphatase non-receptor type 11 [K07293; EC 3.1.3.48]
* BAX (581): BCL2 associated X, apoptosis regulator [K02159]
* RAB1A (5861): RAB1A, member RAS oncogene family [K07874]
* RAC1 (5879): Rac family small GTPase 1 [K04392]
* RELA (5970): RELA proto-oncogene, NF-kB subunit [K04735]
* ACTB (60): actin beta [K05692]
* ROCK1 (6093): Rho associated coiled-coil containing protein kinase 1 [K04514; EC 2.7.11.39]
* RPS3 (6188): ribosomal protein S3 [K02985]
* MAPK12 (6300): mitogen-activated protein kinase 12 [K04441; EC 2.7.11.24]
* MYO1G (64005): myosin IG [K10356]
* WIPF3 (644150): WAS/WASL interacting protein family member 3 [K19475]
* CLDN25 (644672): claudin 25 [K06087]
* ACTR3C (653857): actin related protein 3C [K18584]
* SRC (6714): SRC proto-oncogene, non-receptor tyrosine kinase [K05704; EC 2.7.10.2]
* MAP3K7 (6885): mitogen-activated protein kinase kinase kinase 7 [K04427; EC 2.7.11.25]
* TMBIM6 (7009): transmembrane BAX inhibitor motif containing 6 [K21889]
* TJP1 (7082): tight junction protein 1 [K05701]
* TLR4 (7099): toll like receptor 4 [K10160]
* ACTG1 (71): actin gamma 1 [K05692]
* TLR5 (7100): toll like receptor 5 [K10168]
* CLDN5 (7122): claudin 5 [K06087]
* TNF (7124): tumor necrosis factor [K03156]
* TNFRSF1A (7132): TNF receptor superfamily member 1A [K03158]
* TRAF2 (7186): TNF receptor associated factor 2 [K03173; EC 2.3.2.27]
* TRAF6 (7189): TNF receptor associated factor 6 [K03175; EC 2.3.2.27]
* TUBA4A (7277): tubulin alpha 4a [K07374]
* TUBA3C (7278): tubulin alpha 3c [K07374]
* TUBB2A (7280): tubulin beta 2A class IIa [K07375]
* EZR (7430): ezrin [K08007]
* WIPF1 (7456): WAS/WASL interacting protein family member 1 [K19475]
* TUBA1A (7846): tubulin alpha 1a [K07374]
* MYH14 (79784): myosin heavy chain 14 [K10352]
* TUBAL3 (79861): tubulin alpha like 3 [K07374]
* TUBA4B (80086): tubulin alpha 4b [K07374]
* TUBB1 (81027): tubulin beta 1 class VI [K07375]
* ARPC5L (81873): actin related protein 2/3 complex subunit 5 like [K05754]
* CASP1 (834): caspase 1 [K01370; EC 3.4.22.36]
* CASP3 (836): caspase 3 [K02187; EC 3.4.22.56]
* CASP4 (837): caspase 4 [K04394; EC 3.4.22.57, 3.4.22.64]
* CASP7 (840): caspase 7 [K04397; EC 3.4.22.60]
* CASP8 (841): caspase 8 [K04398; EC 3.4.22.61]
* CASP9 (842): caspase 9 [K04399; EC 3.4.22.62]
* NCK2 (8440): NCK adaptor protein 2 [K07365, K19862]
* TUBB6 (84617): tubulin beta 6 class V [K07375]
* TUBA1C (84790): tubulin alpha 1c [K07374]
* IKBKG (8517): inhibitor of nuclear factor kappa B kinase regulatory subunit gamma [K07210]
* TRADD (8717): TNFRSF1A associated via death domain [K03171]
* RIPK1 (8737): receptor interacting serine/threonine kinase 1 [K02861; EC 2.7.11.1]
* TNFSF10 (8743): TNF superfamily member 10 [K04721]
* FADD (8772): Fas associated via death domain [K02373]
* TNFRSF10B (8795): TNF receptor superfamily member 10b [K04722]
* TNFRSF10A (8797): TNF receptor superfamily member 10a [K04722]
* WASF1 (8936): WASP family member 1 [K05753]
* WASL (8976): WASP like actin nucleation promoting factor [K23612]
* CLDN12 (9069): claudin 12 [K06087]
* CLDN10 (9071): claudin 10 [K06087]
* CLDN8 (9073): claudin 8 [K06087]
* CLDN6 (9074): claudin 6 [K06087]
* CLDN2 (9075): claudin 2 [K06087]
* CLDN1 (9076): claudin 1 [K06087]
* CLDN9 (9080): claudin 9 [K06087]
* ARHGEF1 (9138): Rho guanine nucleotide exchange factor 1 [K12330]
* LPAR2 (9170): lysophosphatidic acid receptor 2 [K04291]
* ARHGEF2 (9181): Rho/Rac guanine nucleotide exchange factor 2 [K12791]
* CYTH3 (9265): cytohesin 3 [K18441]
* CYTH2 (9266): cytohesin 2 [K18441]
* CYTH1 (9267): cytohesin 1 [K18441]
* NHERF1 (9368): NHERF family PDZ scaffold protein 1 [K13365]
* ROCK2 (9475): Rho associated coiled-coil containing protein kinase 2 [K04514, K17388; EC 2.7.11.39, 2.7.11.39]
* SEC24C (9632): SEC24 homolog C, COPII component [K14007]
* ARHGEF11 (9826): Rho guanine nucleotide exchange factor 11 [K12331]
* SEC24D (9871): SEC24 homolog D, COPII component [K14007]
* CDC42 (998): cell division cycle 42 [K04393]

[Compounds on the reference map, across all species]
Lipopolysaccharide; Phosphatidylethanolamine; 1-Acyl-sn-glycerol 3-phosphate

[Network elements]
* Escherichia Tir to TLR2/4-MAPK signaling pathway (N00926): Tir -> SHP1/2 -| (TRAF6+TAK1+TAB2)
* Escherichia/Shigella NleE/OspZ to TNF-NFKB signaling pathway (N00927): NleE -| (TAB2/3)
* Escherichia NleB to TNF-NFKB signaling pathway (N00928): NleB -| GAPDH -> (RIPK1+TRAF2)
* Escherichia NleC to TNF-NFKB signaling pathway (N00929): NleC -| RELA
* Escherichia NleD to TNF-JNK signaling pathway (N00930): NleD -| JNK
* Escherichia NleD to TNF-p38 signaling pathway (N00931): NleD -| MAPK14
* Escherichia NleH1 to TNF-NFKB signaling pathway (N00932): NleH1 -| RPS3 -> NFKB
* Escherichia NleA to NLRP3 inflammasome signaling pathway (N00933): NleA -| (NLRP3+PYCARD)
* Escherichia NleF to non-canonical inflammasome signaling pathway (N00935): NleF -| CASP4
* Escherichia NleB1 to crosstalk between extrinsic and intrinsic apoptotic pathways (N00936): NleB1 -| FADD
* Escherichia NleF to extrinsic apoptotic pathway (N00937): NleF -| CASP8
* Escherichia NleH to intrinsic apoptotic pathway (N00938): NleH -> TMBIM6 -| BAX
* Escherichia EspF to intrinsic apoptotic pathway (N00939): EspF -| ABCF2 -| CASP9

[Diseases]
* Enterohemorrhagic Escherichia coli (EHEC) infection (H00277)
* Enteropathogenic Escherichia coli (EPEC) infection (H00278)

[Related pathways]
* NF-kappa B signaling pathway; Apoptosis; Tight junction; Toll-like receptor signaling pathway; NOD-like receptor signaling pathway; Fc gamma R-mediated phagocytosis; Regulation of actin cytoskeleton

[References]
* Pinaud L et al. Host Cell Targeting by Enteropathogenic Bacteria T3SS Effectors. Trends Microbiol 26:266-283 (2018) doi:10.1016/j.tim.2018.01.010
* Santos AS and Finlay BB. Bringing down the host: enteropathogenic and enterohaemorrhagic Escherichia coli effector-mediated subversion of host innate immune pathways. Cell Microbiol 17:318-32 (2015) doi:10.1111/cmi.12412
* Pearson JS and Hartland EL. The Inflammatory Response during Enterohemorrhagic Escherichia coli Infection. Microbiol Spectr 2:EHEC-0012-2013 (2014) doi:10.1128/microbiolspec.EHEC-0012-2013
* Wong AR et al. Enteropathogenic and enterohaemorrhagic Escherichia coli: even more subversive elements. Mol Microbiol 80:1420-38 (2011) doi:10.1111/j.1365-2958.2011.07661.x
* Lai Y et al. Intimate host attachment: enteropathogenic and enterohaemorrhagic Escherichia coli. Cell Microbiol 15:1796-808 (2013) doi:10.1111/cmi.12179
* Ugalde-Silva P et al. Tight Junction Disruption Induced by Type 3 Secretion System Effectors Injected by Enteropathogenic and Enterohemorrhagic Escherichia coli. Front Cell Infect Microbiol 6:87 (2016) doi:10.3389/fcimb.2016.00087
* Yen H et al. Modulation of the Inflammasome Signaling Pathway by Enteropathogenic and Enterohemorrhagic Escherichia coli. Front Cell Infect Microbiol 6:89 (2016) doi:10.3389/fcimb.2016.00089
* Humphreys D et al. Inhibition of WAVE Regulatory Complex Activation by a Bacterial Virulence Effector Counteracts Pathogen Phagocytosis. Cell Rep 17:697-707 (2016) doi:10.1016/j.celrep.2016.09.039
* Dong N et al. A bacterial effector targets host DH-PH domain RhoGEFs and antagonizes macrophage phagocytosis. EMBO J 29:1363-76 (2010) doi:10.1038/emboj.2010.33
* Matsuzawa T et al. Enteropathogenic Escherichia coli activates the RhoA signaling pathway via the stimulation of GEF-H1. EMBO J 23:3570-82 (2004) doi:10.1038/sj.emboj.7600359
